# Alternative pathway C3 convertase complex C3bBb
Organism: Mus musculus
Complex Portal accession: CPX-5894
Assembly: Heterotrimer

A serine-type endopeptidase complex of the alternative pathway of complement activation of the innate immune system. Cleaves Complement C3 precurser (P01027) into anaphylatoxin C3A (P01027-PRO_0000005920) and nascent core-convertase component C3b (CPX-988). Occurs in the fluid-phase and binds host and pathogen cells. C3bBb convertase is unstable. In fluid-phase or when bound to the host cell it is readily inactivated by Factor H (P06909) thus preventing autoimmune activation.

Properties: The alternative pathway is continuously activated at a low level. C3 precursor is first processed by the removal of 4 Arg residues and spontaneous hydrolysis due to the breakdown of the internal thioester bond forms C3(H2O) (disulfide bonded P01027-PRO_0000005919 & P01027-PRO_0000005918). C3(H2O) subsequently binds factor B that is cleaved by Factor D (P03953) into 2 fragments: CFBa and CFBb. CFBb, a serine protease, then combines with complement factor C3(H2O) or C3b to generate the C3 or C5 convertases. Proteolytic cleavage of C3 to C3b is accompanied by large conformational changes that result in the exposure of cryptic binding sites required for convertase assembly and regulation. This includes a significant movement of the thioester-bond-containing domain through which C3b attaches to target surfaces.

Gene Ontology: extracellular space (GO:0005615); positive regulation of opsonization (GO:1903028); complement activation (GO:0006956); positive regulation of immune response (GO:0050778); serine-type endopeptidase activity (GO:0004252); extrinsic component of plasma membrane (GO:0019897)

Components:
- the complex Complement C3b complex (CPX-988), 1 copy
- Cfb processed chain (Complement factor B, UniProt P04186-PRO_0000027550), 1 copy

All protein subunits: C3, Cfb
EC: 3.4.21.47
Evidence: biological system reconstruction evidence based on inference from background scientific knowledge used in manual assertion (ECO:0005547)
References: PMID 26489954, PMID 27782331, PMID 27031863